Holo-[acyl-carrier-protein] synthase (acpS, b2563, UniProt P24224); also called Holo-ACP synthase, 4'-phosphopantetheinyl transferase AcpS

Organism: Escherichia coli K-12 MG1655
EC: 2.7.8.7
Location: Cytoplasm (Probable)
General function: Involved in magnesium ion binding
Specific function: Transfers the 4'-phosphopantetheine moiety from coenzyme A to the 'Ser-36' of acyl-carrier-protein

Pathways:
Pantothenate and CoA biosynthesis (ec00770); Pantothenate and CoA biosynthesis (PW000828)

Reactions:
Coenzyme A + Apo-[acyl-carrier-protein] <=> Adenosine 3',5'-diphosphate + Acyl-carrier protein
apoprotein [acyl carrier protein] + Coenzyme A => acyl carrier protein + Hydrogen ion + Adenosine 3',5'-diphosphate
CoA-(4'-phosphopantetheine) + apo-[acyl-carrier-protein] => Adenosine 3',5'-diphosphate + holo-[acyl-carrier-protein]

Metabolites:
Adenosine 3',5'-diphosphate; Coenzyme A; Hydrogen ion

Gene Ontology:
Function: binding; catalytic activity; cation binding; holo-[acyl-carrier-protein] synthase activity; ion binding; magnesium ion binding; metal ion binding; phosphotransferase activity, for other substituted phosphate groups; transferase activity; transferase activity, transferring phosphorus-containing groups
Process: biosynthetic process; carboxylic acid metabolic process; cellular metabolic process; fatty acid biosynthetic process; fatty acid metabolic process; macromolecule biosynthetic process; metabolic process; monocarboxylic acid metabolic process; organic acid metabolic process; oxoacid metabolic process

References:
PMID 9278503, PMID 10625633, PMID 16738553, PMID 1537800, PMID 7559576, PMID 1537799